Colony-Stimulating Factors for Febrile Neutropenia during Cancer Therapy
Colony-Stimulating Factors for Febrile Neutropenia during Cancer Therapy. Charles L. Bennett, et al. N Engl J Med. ;368(12):1131-1139. PMC3947590, F1

Blood-cell development progresses from a hematopoietic stem cell (HSC) through sequential stages of differentiation, ultimately giving rise to the individual mature cell types found in the circulation, including platelets, erythrocytes, monocytes, neutrophils, eosinophils, basophils, T cells, natural killer (NK) cells, and B cells. Cytokines and growth factors that support the survival, proliferation, or differentiation of each type of cell are shown. The highlighted sequence shows the differentiation pathway for granulocytes (neutrophils, eosinophils, and basophils). Granulocyte–macrophage colony-stimulating factor (GM-CSF) supports the differentiation of common myeloid progenitors (CMP) into common granulocyte–monocyte progenitors (GM). Granulocyte colony-stimulating factor (G-CSF) supports the differentiation of committed granulocyte progenitors (GP) into mature granulocytes. BCP denotes B-cell progenitor, CLP common lymphoid progenitor, EP erythrocyte progenitor, EPO erythropoietin, IL interleukin, M-CSF macrophage colony-stimulating factor, MEP megakaryocyte–erythrocyte progenitor, MkP megakaryocyte progenitor, MP monocyte progenitor, NKP natural-killer-cell progenitor, SCF stem-cell factor, TCP T-cell progenitor, TNK T-cell–natural-killer-cell progenitor, and TPO thrombopoietin.
